YBP2 (SGD:S000003028)
GO-CAM causal activity model. Organism: Saccharomyces cerevisiae S288C.

Annotated activities:
- YBP2 has no recorded molecular function [GO_REF:0000015]
- YBP2 acts in mitotic spindle organization [PMID 18286174]
Other statements:
- YBP2 (located in cytoplasm) [PMID 14562095]
- YBP2 (located in kinetochore) [PMID 18286174]